# Peonidin-3-(p-coumaroyl)-rutinoside-5-glucoside
KEGG compound C16293

Properties
  Formula: C43H49O22
  Exact mass: 917.2715
  Mol weight: 917.836

Reactions
  Cyanidin-3-(p-coumaroyl)-rutinoside-5-glucoside <=> Peonidin-3-(p-coumaroyl)-rutinoside-5-glucoside (R07901, EC 2.1.1.-)

Pathways
  Anthocyanin biosynthesis (map00942)

Classification
  Lipids > PK  Polyketides > PK12 Flavonoids > PK1201 Anthocyanidins
  Phytochemical compounds > Flavonoids > Flavonoids > Anthocyanidins and anthocyanins
  Glycosides > O-glycosides > Anthocyanin glycosides > Glycosylated cyanidin

Cross-references
  PubChem: 47205601
  ChEBI: 80429
  LIPIDMAPS: LMPK12010256
  NIKKAJI: J949.112K
